SynGO synapse annotation of Crtc1
Organism: Rattus norvegicus
Type: Gene Ontology causal activity model
Rationale: Authors used an antibody that specifically recognizes CRTC1 but not CRTC2 to study the localization of CRTC1 using spinning disk confocal microscopy. CRTC1 immunoreactivity was found in dendrites and spines, with 99% of PSD95-positive puncta containing CRTC1. This colocalization is activity regulated. Accordingly, CRTC1 was found in synaptoneurosome and PSD fractions. Pull-down experiments using recombinant proteins show that CRTC1 binds to 14-3-3 epsilon, a protein found in dendritic spines, suggesting that the synaptic tethering of CRTC1 relies on the interaction with 14-3-3 epsilon. This interaction is also regulated by activity.. Experimental description: From M&M: Rodent hippocampal neurons were dissected from either newborn (P0) rat or mice. From Results: - Antibodies that specifically recognize CRTC1 were used to stain cultured rat hippocampal neurons (21 DIV). - To further examine the synaptic localization of CRTC1, we fractionated adult mouse brain into synaptoneurosome and postsynaptic density (PSD) fractions. - Specificity of the CRTC1 antibody. The coding sequence of mouse CRTC1 and CRTC2 were fused to the dendra2 photoconvertible protein in an expression vector driven by a CMV promoter 14/6/2017 Pim - I have changed the species to rat based on preference for the rat IF data (supported by biochem.fract. data in mouse).
Gene products: Crtc1

Annotated activities:
1. activity of Crtc1 [cell fractionation, cell-based assay, confocal microscopy, direct assay, immunodetection assay, qualitative western immunoblotting: PMID 22770221]
   occurs in: postsynaptic density (part of glutamatergic synapse (part of hippocampal formation)) [PMID 22770221]